MYBBP1A: pathway-derived functional interactions
Reactome functional interaction network. Organism: Homo sapiens.

- MYBBP1A acts on [catalysis] H3-3A, H3C1, H3C15, H4C1.
- MYBBP1A is acted on by [activation] GSK3B.
- MYBBP1A is functionally linked, without direction, to [same complex, shared input] BAZ1B, DDX21, DEK, EP300, ERCC6, KAT2A, KAT2B, MYO1C, POLR1A, POLR1B, POLR1C, POLR1D, POLR1E, POLR1F, POLR1G, POLR1H, POLR2E, POLR2F, POLR2H, POLR2K, POLR2L, SF3B1, SMARCA5, TAF1A, TAF1B, TAF1C, TAF1D, TBP.
- MYBBP1A is functionally linked, without direction, to [shared input] ACTB.